# signal transducer and activator of transcription 5A
Class: protein
Family: STAT transcription factors
Genes: human STAT5A; mouse Stat5a; rat Stat5a

Ligands:
1. compound (±)-2 [PMID: 41108282] (inhibitor, inhibition; pKd 6.1; human; PMID 41108282)
2. AK-2292 (binding; pKi 6.7; human; PROTAC degrader; PMID 36735833)